SEED subsystem: CBSS-258594.1.peg.613

Functional roles, each with the reactions it catalyses.

DNA polymerase III subunits gamma and tau (EC 2.7.7.7)
  rxn13783: (nothing) <=> DNA replication

Class: Clustering-based subsystems > Recombination related cluster